Possible Homo sapiens genes, matched automatically to the figure's text: TLR4, IDE, MTOR, PDK1, GSK3B

Caption: Mechanisms of insulin resistance, neuroinflammation, and tau pathology in Alzheimer’s disease. The interaction between insulin resistance, Aβ accumulation, neuroinflammation, and tau hyperphosphorylation plays a central role in AD. Astrocytes and microglia drive neuroinflammation by releasing proinflammatory cytokines such as TNF-α, IL-6, and IL-1β, along with ROS and iNOS. The activation of microglial RAGE by Aβ AGEs triggers signaling cascades involving TLR4, JNK3, and NF-κB, amplifying inflammatory responses and oxidative stress. Insulin signaling is severely impaired in AD, leading to brain insulin resistance. IDE, which plays a key role in the clearance of insulin and Aβ, becomes dysfunctional, contributing to Aβ accumulation and amyloid plaque formation. The disruption of IR signaling results in diminished phosphorylation of key downstream effectors, including PI3K, PDK1, and Akt, exacerbating oxidative stress, memory impairment, and autophagy dysfunction. TNF-α signaling through its receptor TNFR1 activates JNK3, IKK, and PKR, further inhibiting Akt and enhancing GSK-3β activity—a critical driver of tau hyperphosphorylation and neurofibrillary tangle formation. Additionally, dysregulation of mTOR, NF-κB, and FoxO pathways worsens oxidative stress, disrupts protein synthesis, and impairs autophagy, all contributing to progressive neurodegeneration in AD. Solid Arrows: indicates activation or conversion step in the signaling pathway. Dotted lines: indicates inhibitory effect. AD: Alzheimer’s disease; Aβ: amyloid beta; TNF-α: tumor necrosis factor alpha; TNFR1: TNF-receptor 1; IL-1 β: interleukin-1β; IL-6: interleukin-6; ROS: reactive oxygen species; iNOS: inducible nitric oxide synthase; RAGE: receptor for advanced glycation end products; AGEs: advanced glycation end products; APP: amyloid precursor protein; IDE: insulin-degrading enzyme; PI3K: phosphoinositide 3-kinase; PDK1: phosphoinositide-dependent kinase-1; Akt: protein kinase B, PKB; JNK3: c-Jun N-terminal kinase 3; IKK: IκB kinase complex; PKR: protein kinase R; GSK-3β: glycogen synthase kinase-3 beta; mTOR: mammalian target of rapamycin; NF-κB: nuclear factor kappa-light-chain-enhancer of activated B cells; FoxO: forkhead box O transcription factor
Paper: Peripheral Inflammation and Insulin Resistance: Their Impact on Blood–Brain Barrier Integrity and Glia Activation in Alzheimer’s Disease. Teresa Ponce-Lopez, et al. Int J Mol Sci. 2025 May;26(9). PMC12072112, F5
Pathway figure: Insulin resistance, neuroinflammation, and tau pathology in Alzheimer’s disease
